RHEA:28370: phosphoenolpyruvate carboxylase

Enzyme classification: EC 4.1.1.31, phosphoenolpyruvate carboxylase
Equation: oxaloacetate + phosphate = phosphoenolpyruvate + hydrogencarbonate
Left side:
- oxaloacetate [oxaloacetate(2−)]: CHEBI:16452; formula C4H2O5, charge -2; SMILES O=C([O-])CC(=O)C(=O)[O-]
- phosphate [hydrogenphosphate]: CHEBI:43474; formula HO4P, charge -2; SMILES O=P([O-])([O-])O
Right side:
- phosphoenolpyruvate [phosphonatoenolpyruvate]: CHEBI:58702; formula C3H2O6P, charge -3; SMILES C=C(OP(=O)([O-])[O-])C(=O)[O-]
- hydrogencarbonate: CHEBI:17544; formula CHO3, charge -1; SMILES O=C([O-])O
Reaction SMILES (left to right): O=C([O-])CC(=O)C(=O)[O-].O=P([O-])([O-])O>>C=C(OP(=O)([O-])[O-])C(=O)[O-].O=C([O-])O
Status: approved, chemically balanced.
Gene Ontology function: GO:0008964 phosphoenolpyruvate carboxylase activity
Cross-references: EcoCyc PEPCARBOX-RXN; MetaCyc PEPCARBOX-RXN

Enzymes curated in Swiss-Prot (264 proteins, 253 organisms):
- Arabidopsis thaliana (Mouse-ear cress): PPC2, Phosphoenolpyruvate carboxylase 2 (Q5GM68); PPC3, Phosphoenolpyruvate carboxylase 3 (Q84VW9); PPC4, Phosphoenolpyruvate carboxylase 4 (Q8GVE8); PPC1, Phosphoenolpyruvate carboxylase 1 (Q9MAH0; physiological direction right-to-left; experimental; PMID:19228119)
- Clostridium perfringens (strain 13 / Type A): ppcA, Phosphoenolpyruvate carboxylase (Q8XLE8; experimental; PMID:19923749)
- Flaveria trinervia (Clustered yellowtops) (Oedera trinervia): PPCA, C4 phosphoenolpyruvate carboxylase (P30694; experimental; PMID:10871630, PMID:12111227); PPCC, Phosphoenolpyruvate carboxylase 2 (Q9FV65; experimental; PMID:12111227); PPCB, Phosphoenolpyruvate carboxylase 1 (Q9FV66; experimental; PMID:12111227)
- Methanothermobacter thermautotrophicus (strain ATCC 29096 / DSM 1053 / JCM 10044 / NBRC 100330 / Delta H) (Methanobacterium thermoautotrophicum): ppcA, Phosphoenolpyruvate carboxylase (O27026; experimental; PMID:15262949)
- Rhodothermus marinus (Rhodothermus obamensis): ppc, Phosphoenolpyruvate carboxylase (Q59757; experimental; PMID:9276668)
- Saccharolobus solfataricus (strain ATCC 35092 / DSM 1617 / JCM 11322 / P2) (Sulfolobus solfataricus): ppcA, Phosphoenolpyruvate carboxylase (Q97WG4; experimental; PMID:15516590)
- Sulfolobus acidocaldarius (strain ATCC 33909 / DSM 639 / JCM 8929 / NBRC 15157 / NCIMB 11770): ppcA, Phosphoenolpyruvate carboxylase (Q4JCJ1; experimental)
- Acinetobacter baumannii (strain ATCC 17978 / DSM 105126 / CIP 53.77 / LMG 1025 / NCDC KC755 / 5377): ppc, Phosphoenolpyruvate carboxylase (A3MA94; by sequence model)
- Acinetobacter baylyi (strain ATCC 33305 / BD413 / ADP1): ppc, Phosphoenolpyruvate carboxylase (Q6F6Q6; by sequence model)
- Actinobacillus pleuropneumoniae serotype 5b (strain L20): ppc, Phosphoenolpyruvate carboxylase (A3MZ57; by sequence model)
- Aeromonas hydrophila subsp. hydrophila (strain ATCC 7966 / DSM 30187 / BCRC 13018 / CCUG 14551 / JCM 1027 / KCTC 2358 / NCIMB 9240 / NCTC 8049): ppc, Phosphoenolpyruvate carboxylase (A0KFU8; by sequence model)
- Aeromonas salmonicida (strain A449): ppc, Phosphoenolpyruvate carboxylase (A4SIM0; by sequence model)
- Alcanivorax borkumensis (strain ATCC 700651 / DSM 11573 / NCIMB 13689 / SK2): ppc, Phosphoenolpyruvate carboxylase (Q0VRS0; by sequence model)
- Aliivibrio fischeri (strain ATCC 700601 / ES114) (Vibrio fischeri): ppc, Phosphoenolpyruvate carboxylase (Q5E2E3; by sequence model)
- Aliivibrio fischeri (strain MJ11) (Vibrio fischeri): ppc, Phosphoenolpyruvate carboxylase (B5FBP8; by sequence model)
- Aliivibrio salmonicida (strain LFI1238) (Vibrio salmonicida (strain LFI1238)): ppc, Phosphoenolpyruvate carboxylase (B6EMN4; by sequence model)
- Amaranthus hypochondriacus (Prince-of-Wales feather) (Amaranthus hybridus var. hypochondriacus): Phosphoenolpyruvate carboxylase (Q43299)
- Archaeoglobus fulgidus (strain ATCC 49558 / DSM 4304 / JCM 9628 / NBRC 100126 / VC-16): ppcA, Phosphoenolpyruvate carboxylase (O28786; by sequence model)
- Aromatoleum aromaticum (strain DSM 19018 / LMG 30748 / EbN1) (Azoarcus sp. (strain EbN1)): ppc, Phosphoenolpyruvate carboxylase (Q5P7H5; by sequence model)
- Azoarcus olearius: ppc, Phosphoenolpyruvate carboxylase (A1K454; by sequence model)
- Azorhizobium caulinodans (strain ATCC 43989 / DSM 5975 / JCM 20966 / LMG 6465 / NBRC 14845 / NCIMB 13405 / ORS 571): ppc, Phosphoenolpyruvate carboxylase (A8I060; by sequence model)
- Bordetella bronchiseptica (strain ATCC BAA-588 / NCTC 13252 / RB50) (Alcaligenes bronchisepticus): ppc, Phosphoenolpyruvate carboxylase (Q7WQB3; by sequence model)
- Bordetella parapertussis (strain 12822 / ATCC BAA-587 / NCTC 13253): ppc, Phosphoenolpyruvate carboxylase (Q7WCA9; by sequence model)
- Bordetella pertussis (strain Tohama I / ATCC BAA-589 / NCTC 13251): ppc, Phosphoenolpyruvate carboxylase (Q7W0D0; by sequence model)
- Bradyrhizobium diazoefficiens (strain JCM 10833 / BCRC 13528 / IAM 13628 / NBRC 14792 / USDA 110): ppc, Phosphoenolpyruvate carboxylase (Q89R17; by sequence model)
- Burkholderia mallei (strain ATCC 23344): ppc, Phosphoenolpyruvate carboxylase (Q62LC1; by sequence model)
- Burkholderia mallei (strain NCTC 10229): ppc, Phosphoenolpyruvate carboxylase (A2SAH4; by sequence model)
- Burkholderia mallei (strain NCTC 10247): ppc, Phosphoenolpyruvate carboxylase (A3MLK7; by sequence model)
- Burkholderia mallei (strain SAVP1): ppc, Phosphoenolpyruvate carboxylase (A1V5U2; by sequence model)
- Burkholderia pseudomallei (strain 668): ppc, Phosphoenolpyruvate carboxylase (A3N6Z8; by sequence model)
- Burkholderia pseudomallei (strain K96243): ppc, Phosphoenolpyruvate carboxylase (Q63W75; by sequence model)
- Burkholderia vietnamiensis (strain G4 / LMG 22486) (Burkholderia cepacia (strain R1808)): ppc, Phosphoenolpyruvate carboxylase (A4JGV5; by sequence model)
- Caldivirga maquilingensis (strain ATCC 700844 / DSM 13496 / JCM 10307 / IC-167): ppcA, Phosphoenolpyruvate carboxylase (A8MBK0; by sequence model)
- Caulobacter vibrioides (strain ATCC 19089 / CIP 103742 / CB 15) (Caulobacter crescentus): ppc, Phosphoenolpyruvate carboxylase (Q9A871; by sequence model)
- Chlamydomonas reinhardtii (Chlamydomonas smithii): Ppc1, Phosphoenolpyruvate carboxylase 1 (P81831); Ppc2, Phosphoenolpyruvate carboxylase 2 (Q6R2V6)
- Chromobacterium violaceum (strain ATCC 12472 / DSM 30191 / JCM 1249 / CCUG 213 / NBRC 12614 / NCIMB 9131 / NCTC 9757 / MK): ppc, Phosphoenolpyruvate carboxylase (Q7P206; by sequence model)
- Chromohalobacter israelensis (strain ATCC BAA-138 / DSM 3043 / CIP 106854 / NCIMB 13768 / 1H11) (Chromohalobacter salexigens): ppc, Phosphoenolpyruvate carboxylase (Q1QX15; by sequence model)
- Citrobacter koseri (strain ATCC BAA-895 / CDC 4225-83 / SGSC4696): ppc, Phosphoenolpyruvate carboxylase (A8AKW6; by sequence model)
- Clostridium perfringens (strain ATCC 13124 / DSM 756 / JCM 1290 / NCIMB 6125 / NCTC 8237 / Type A): ppcA, Phosphoenolpyruvate carboxylase (Q0TRE4; by sequence model)
- Clostridium perfringens (strain SM101 / Type A): ppcA, Phosphoenolpyruvate carboxylase (Q0STS8; by sequence model)
- Corynebacterium diphtheriae (strain ATCC 700971 / NCTC 13129 / Biotype gravis): ppc, Phosphoenolpyruvate carboxylase (P61448; by sequence model)
- Corynebacterium efficiens (strain DSM 44549 / YS-314 / AJ 12310 / JCM 11189 / NBRC 100395): ppc, Phosphoenolpyruvate carboxylase (Q8RQL3)
- Corynebacterium glutamicum (Brevibacterium saccharolyticum): ppc, Phosphoenolpyruvate carboxylase (Q93MH3; by sequence model)
- Corynebacterium glutamicum (strain ATCC 13032 / DSM 20300 / JCM 1318 / BCRC 11384 / CCUG 27702 / LMG 3730 / NBRC 12168 / NCIMB 10025 / NRRL B-2784 / 534): ppc, Phosphoenolpyruvate carboxylase (P12880)
- Ectopseudomonas mendocina (strain ymp) (Pseudomonas mendocina): ppc, Phosphoenolpyruvate carboxylase (A4XXP6; by sequence model)
- Edwardsiella ictaluri (strain 93-146): ppc, Phosphoenolpyruvate carboxylase (C5BC63; by sequence model)
- Enterobacter sp. (strain 638): ppc, Phosphoenolpyruvate carboxylase (A4WG55; by sequence model)
- Erwinia tasmaniensis (strain DSM 17950 / CFBP 7177 / CIP 109463 / NCPPB 4357 / Et1/99): ppc, Phosphoenolpyruvate carboxylase (B2VGA2; by sequence model)
- Escherichia coli (strain 55989 / EAEC): ppc, Phosphoenolpyruvate carboxylase (B7LA56; by sequence model)
- Escherichia coli (strain ATCC 8739 / DSM 1576 / NBRC 3972 / NCIMB 8545 / WDCM 00012 / Crooks): ppc, Phosphoenolpyruvate carboxylase (B1IVC2; by sequence model)
- Escherichia coli (strain K12 / DH10B): ppc, Phosphoenolpyruvate carboxylase (B1XBC1; by sequence model)
- Escherichia coli (strain K12 / MC4100 / BW2952): ppc, Phosphoenolpyruvate carboxylase (C5A0C2; by sequence model)
- Escherichia coli (strain K12): ppc, Phosphoenolpyruvate carboxylase (P00864)
- Escherichia coli (strain SE11): ppc, Phosphoenolpyruvate carboxylase (B6I5H2; by sequence model)
- Escherichia coli (strain SMS-3-5 / SECEC): ppc, Phosphoenolpyruvate carboxylase (B1LNR6; by sequence model)
- Escherichia coli (strain UTI89 / UPEC): ppc, Phosphoenolpyruvate carboxylase (Q1R3V5; by sequence model)
- Escherichia coli O127:H6 (strain E2348/69 / EPEC): ppc, Phosphoenolpyruvate carboxylase (B7UNT2; by sequence model)
- Escherichia coli O139:H28 (strain E24377A / ETEC): ppc, Phosphoenolpyruvate carboxylase (A7ZUH4; by sequence model)
- Escherichia coli O157:H7: ppc, Phosphoenolpyruvate carboxylase (Q8X743; by sequence model)
- Escherichia coli O157:H7 (strain EC4115 / EHEC): ppc, Phosphoenolpyruvate carboxylase (B5Z058; by sequence model)
- Escherichia coli O17:K52:H18 (strain UMN026 / ExPEC): ppc, Phosphoenolpyruvate carboxylase (B7NFQ6; by sequence model)
- Escherichia coli O1:K1 / APEC: ppc, Phosphoenolpyruvate carboxylase (A1AID4; by sequence model)
- Escherichia coli O45:K1 (strain S88 / ExPEC): ppc, Phosphoenolpyruvate carboxylase (B7MI92; by sequence model)
- Escherichia coli O6:H1 (strain CFT073 / ATCC 700928 / UPEC): ppc, Phosphoenolpyruvate carboxylase (Q8FB98; by sequence model)
- Escherichia coli O6:K15:H31 (strain 536 / UPEC): ppc, Phosphoenolpyruvate carboxylase (Q0TAA4; by sequence model)
- Escherichia coli O7:K1 (strain IAI39 / ExPEC): ppc, Phosphoenolpyruvate carboxylase (B7NU44; by sequence model)
- Escherichia coli O8 (strain IAI1): ppc, Phosphoenolpyruvate carboxylase (B7M710; by sequence model)
- Escherichia coli O81 (strain ED1a): ppc, Phosphoenolpyruvate carboxylase (B7MR83; by sequence model)
- Escherichia coli O9:H4 (strain HS): ppc, Phosphoenolpyruvate carboxylase (A8A764; by sequence model)
- Escherichia fergusonii (strain ATCC 35469 / DSM 13698 / CCUG 18766 / IAM 14443 / JCM 21226 / LMG 7866 / NBRC 102419 / NCTC 12128 / CDC 0568-73): ppc, Phosphoenolpyruvate carboxylase (B7LUN9; by sequence model)
- Flaveria pringlei: PPCA1, Phosphoenolpyruvate carboxylase (Q01647)
- Gloeobacter violaceus (strain ATCC 29082 / PCC 7421): ppc, Phosphoenolpyruvate carboxylase (Q7NNJ7; by sequence model)
- Glycine max (Soybean) (Glycine hispida): PPC1, Phosphoenolpyruvate carboxylase (P51061); PPC16, Phosphoenolpyruvate carboxylase, housekeeping isozyme (Q02909)
- Haemophilus influenzae (strain 86-028NP): ppc, Phosphoenolpyruvate carboxylase (Q4QL71; by sequence model)
- Haemophilus influenzae (strain ATCC 51907 / DSM 11121 / KW20 / Rd): ppc, Phosphoenolpyruvate carboxylase (P43920)
- Haemophilus influenzae (strain PittEE): ppc, Phosphoenolpyruvate carboxylase (A5UCN0; by sequence model)
- Haemophilus influenzae (strain PittGG): ppc, Phosphoenolpyruvate carboxylase (A5UIY9; by sequence model)
- Hahella chejuensis (strain KCTC 2396): ppc, Phosphoenolpyruvate carboxylase (Q2SL23; by sequence model)
- Halobacterium salinarum (strain ATCC 29341 / DSM 671 / R1): ppcA, Phosphoenolpyruvate carboxylase (B0R7F9; by sequence model)
- Halobacterium salinarum (strain ATCC 700922 / JCM 11081 / NRC-1) (Halobacterium halobium): ppcA, Phosphoenolpyruvate carboxylase (Q9HN43; by sequence model)
- Histophilus somni (strain 129Pt) (Haemophilus somnus): ppc, Phosphoenolpyruvate carboxylase (Q0I371; by sequence model)
- Histophilus somni (strain 2336) (Haemophilus somnus): ppc, Phosphoenolpyruvate carboxylase (B0UUJ3; by sequence model)
- Klebsiella variicola (strain 342) (Klebsiella pneumoniae): ppc, Phosphoenolpyruvate carboxylase (B5XZ20; by sequence model)
- Lactobacillus acidophilus (strain ATCC 700396 / NCK56 / N2 / NCFM): ppc, Phosphoenolpyruvate carboxylase (Q5FK38; by sequence model)
- Lactobacillus delbrueckii subsp. bulgaricus (strain ATCC 11842 / DSM 20081 / BCRC 10696 / JCM 1002 / NBRC 13953 / NCIMB 11778 / NCTC 12712 / WDCM 00102 / Lb 14): ppc, Phosphoenolpyruvate carboxylase (Q1GBD4; by sequence model)
- Lactobacillus helveticus (strain DPC 4571): ppc, Phosphoenolpyruvate carboxylase (A8YVD9; by sequence model)
- Leuconostoc mesenteroides subsp. mesenteroides (strain ATCC 8293 / DSM 20343 / BCRC 11652 / CCM 1803 / JCM 6124 / NCDO 523 / NBRC 100496 / NCIMB 8023 / NCTC 12954 / NRRL B-1118 / 37Y): ppcA, Phosphoenolpyruvate carboxylase (Q03VI7; by sequence model)
- Marinobacter nauticus (strain ATCC 700491 / DSM 11845 / VT8) (Marinobacter aquaeolei): ppc, Phosphoenolpyruvate carboxylase (A1U2U4; by sequence model)
- Marinomonas sp. (strain MWYL1): ppc, Phosphoenolpyruvate carboxylase (A6VUQ5; by sequence model)
- Medicago sativa (Alfalfa): PEPC, Phosphoenolpyruvate carboxylase (Q02735)
- Mesembryanthemum crystallinum (Common ice plant) (Cryophytum crystallinum): PPCA, Phosphoenolpyruvate carboxylase 1 (P10490); PPC2, Phosphoenolpyruvate carboxylase 2 (P16097)
- Metallosphaera sedula (strain ATCC 51363 / DSM 5348 / JCM 9185 / NBRC 15509 / TH2): ppcA, Phosphoenolpyruvate carboxylase (A4YES9; by sequence model)
- Methanopyrus kandleri (strain AV19 / DSM 6324 / JCM 9639 / NBRC 100938): ppcA, Phosphoenolpyruvate carboxylase (Q8TYV1; by sequence model)
- Methanosarcina acetivorans (strain ATCC 35395 / DSM 2834 / JCM 12185 / C2A): ppcA, Phosphoenolpyruvate carboxylase (Q8TMG9; by sequence model)
- Methanosarcina barkeri (strain Fusaro / DSM 804): ppcA, Phosphoenolpyruvate carboxylase (Q469A3; by sequence model)
- Methanosarcina mazei (strain ATCC BAA-159 / DSM 3647 / Goe1 / Go1 / JCM 11833 / OCM 88) (Methanosarcina frisia): ppcA, Phosphoenolpyruvate carboxylase (Q8PS70; by sequence model)
- Methanospirillum hungatei JF-1 (strain ATCC 27890 / DSM 864 / NBRC 100397 / JF-1): ppcA, Phosphoenolpyruvate carboxylase (Q2FLH1; by sequence model)
- Methylorubrum extorquens (strain ATCC 14718 / DSM 1338 / JCM 2805 / NCIMB 9133 / AM1) (Methylobacterium extorquens): ppc, Phosphoenolpyruvate carboxylase (Q49136)
- Mycobacterium avium (strain 104): ppc, Phosphoenolpyruvate carboxylase (A0QHY0; by sequence model)
- Mycobacterium leprae (strain TN): ppc, Phosphoenolpyruvate carboxylase (P46710)
- Mycobacterium ulcerans (strain Agy99): ppc, Phosphoenolpyruvate carboxylase (A0PPN8; by sequence model)
- Mycolicibacterium paratuberculosis (strain ATCC BAA-968 / K-10) (Mycobacterium paratuberculosis): ppc, Phosphoenolpyruvate carboxylase (P61449; by sequence model)
- Mycolicibacterium smegmatis (strain ATCC 700084 / mc(2)155) (Mycobacterium smegmatis): ppc, Phosphoenolpyruvate carboxylase (A0QWX4; by sequence model)
- Neisseria gonorrhoeae (strain ATCC 700825 / FA 1090): ppc, Phosphoenolpyruvate carboxylase (Q5F5A9; by sequence model)
- Neisseria meningitidis serogroup A / serotype 4A (strain DSM 15465 / Z2491): ppc, Phosphoenolpyruvate carboxylase (Q9JWH1; by sequence model)
- Neisseria meningitidis serogroup B (strain ATCC BAA-335 / MC58): ppc, Phosphoenolpyruvate carboxylase (Q9JXG5; by sequence model)
- Neisseria meningitidis serogroup C / serotype 2a (strain ATCC 700532 / DSM 15464 / FAM18): ppc, Phosphoenolpyruvate carboxylase (A1KWE0; by sequence model)
- Nicotiana tabacum (Common tobacco): PPC, Phosphoenolpyruvate carboxylase (P27154)
- Nitrosomonas europaea (strain ATCC 19718 / CIP 103999 / KCTC 2705 / NBRC 14298): ppc, Phosphoenolpyruvate carboxylase (Q82WS3; by sequence model)
- Nitrosomonas eutropha (strain DSM 101675 / C91 / Nm57): ppc, Phosphoenolpyruvate carboxylase (Q0AH90; by sequence model)
- Nocardia farcinica (strain IFM 10152): ppc, Phosphoenolpyruvate carboxylase (Q5YYG7; by sequence model)
- Nostoc sp. (strain PCC 7120 / SAG 25.82 / UTEX 2576): ppc, Phosphoenolpyruvate carboxylase (P28594)
- Oenococcus oeni (strain ATCC BAA-331 / PSU-1): ppcA, Phosphoenolpyruvate carboxylase (Q04D35; by sequence model)
- Paenarthrobacter aurescens (strain TC1): ppc, Phosphoenolpyruvate carboxylase (A1R2V3; by sequence model)
- Paraburkholderia xenovorans (strain LB400): ppc, Phosphoenolpyruvate carboxylase (Q143B6; by sequence model)
- Parasynechococcus marenigrum (strain WH8102): ppc, Phosphoenolpyruvate carboxylase (Q7U4M0; by sequence model)
- Pasteurella multocida (strain Pm70): ppc, Phosphoenolpyruvate carboxylase (Q9CN89; by sequence model)
- Pectobacterium atrosepticum (strain SCRI 1043 / ATCC BAA-672) (Erwinia carotovora subsp. atroseptica): ppc, Phosphoenolpyruvate carboxylase (Q6DAR6; by sequence model)
- Pectobacterium carotovorum subsp. carotovorum (strain PC1): ppc, Phosphoenolpyruvate carboxylase (C6DI86; by sequence model)
- Phaseolus vulgaris (Kidney bean) (French bean): Phosphoenolpyruvate carboxylase (Q9AU12)
- Photobacterium profundum (strain SS9): ppc, Phosphoenolpyruvate carboxylase (Q6LVH1; by sequence model)
- Photorhabdus laumondii subsp. laumondii (strain DSM 15139 / CIP 105565 / TT01) (Photorhabdus luminescens subsp. laumondii): ppc, Phosphoenolpyruvate carboxylase (Q7MAX5; by sequence model)
- Picea abies (Norway spruce) (Picea excelsa): PPC, Phosphoenolpyruvate carboxylase (P51063)
- Picrophilus torridus (strain ATCC 700027 / DSM 9790 / JCM 10055 / NBRC 100828 / KAW 2/3): ppcA, Phosphoenolpyruvate carboxylase (Q6L0F3; by sequence model)
- Pisum sativum (Garden pea) (Lathyrus oleraceus): Phosphoenolpyruvate carboxylase (P51062)
- Prochlorococcus marinus (strain AS9601): ppc, Phosphoenolpyruvate carboxylase (A2BTF4; by sequence model)
- Prochlorococcus marinus (strain MIT 9215): ppc, Phosphoenolpyruvate carboxylase (A8G779; by sequence model)
- Prochlorococcus marinus (strain MIT 9301): ppc, Phosphoenolpyruvate carboxylase (A3PF64; by sequence model)
- Prochlorococcus marinus (strain MIT 9312): ppc, Phosphoenolpyruvate carboxylase (Q318G7; by sequence model)
- Prochlorococcus marinus (strain MIT 9313): ppc, Phosphoenolpyruvate carboxylase (Q7V561; by sequence model)
- Prochlorococcus marinus (strain MIT 9515): ppc, Phosphoenolpyruvate carboxylase (A2BYV8; by sequence model)
- Prochlorococcus marinus (strain SARG / CCMP1375 / SS120): ppc, Phosphoenolpyruvate carboxylase (Q7V9U4; by sequence model)
- Prochlorococcus marinus subsp. pastoris (strain CCMP1986 / NIES-2087 / MED4): ppc, Phosphoenolpyruvate carboxylase (Q7UZT0; by sequence model)
- Proteus mirabilis (strain HI4320): ppc, Phosphoenolpyruvate carboxylase (B4F183; by sequence model)
- Pseudoalteromonas translucida (strain TAC 125): ppc, Phosphoenolpyruvate carboxylase (Q3IBX6; by sequence model)
- Pseudomonas aeruginosa (strain ATCC 15692 / DSM 22644 / CIP 104116 / JCM 14847 / LMG 12228 / 1C / PRS 101 / PAO1): ppc, Phosphoenolpyruvate carboxylase (Q9HXV3; by sequence model)
- Pseudomonas entomophila (strain DSM 28517 / CCUG 61470 / CECT 7985 / L48): ppc, Phosphoenolpyruvate carboxylase (Q1IDV2; by sequence model)
- Pseudomonas fluorescens (strain ATCC BAA-477 / NRRL B-23932 / Pf-5): ppc, Phosphoenolpyruvate carboxylase (Q4KHK5; by sequence model)
- Pseudomonas fluorescens (strain Pf0-1): ppc, Phosphoenolpyruvate carboxylase (Q3KHE4; by sequence model)
- Pseudomonas paraeruginosa (strain DSM 24068 / PA7) (Pseudomonas aeruginosa (strain PA7)): ppc, Phosphoenolpyruvate carboxylase (A6V1A0; by sequence model)
- Pseudomonas putida (strain ATCC 47054 / DSM 6125 / CFBP 8728 / NCIMB 11950 / KT2440): ppc, Phosphoenolpyruvate carboxylase (Q88MR4; by sequence model)
- Pseudomonas putida (strain ATCC 700007 / DSM 6899 / JCM 31910 / BCRC 17059 / LMG 24140 / F1): ppc, Phosphoenolpyruvate carboxylase (A5W881; by sequence model)
- Pseudomonas putida (strain GB-1): ppc, Phosphoenolpyruvate carboxylase (B0KS63; by sequence model)
- Pseudomonas savastanoi pv. phaseolicola (strain 1448A / Race 6) (Pseudomonas syringae pv. phaseolicola (strain 1448A / Race 6)): ppc, Phosphoenolpyruvate carboxylase (Q48F34; by sequence model)
- Pseudomonas syringae pv. syringae (strain B728a): ppc, Phosphoenolpyruvate carboxylase (Q4ZWV3; by sequence model)
- Pseudomonas syringae pv. tomato (strain ATCC BAA-871 / DC3000): ppc, Phosphoenolpyruvate carboxylase (Q886R9; by sequence model)
- Psychromonas ingrahamii (strain DSM 17664 / CCUG 51855 / 37): ppc, Phosphoenolpyruvate carboxylase (A1SRH8; by sequence model)
- Pyrobaculum aerophilum (strain ATCC 51768 / DSM 7523 / JCM 9630 / CIP 104966 / NBRC 100827 / IM2): ppcA, Phosphoenolpyruvate carboxylase (Q8ZT64; by sequence model)
- Pyrobaculum arsenaticum (strain DSM 13514 / JCM 11321 / PZ6): ppcA, Phosphoenolpyruvate carboxylase (A4WJM7; by sequence model)
- Pyrobaculum calidifontis (strain DSM 21063 / JCM 11548 / VA1): ppcA, Phosphoenolpyruvate carboxylase (A3MVZ5; by sequence model)
- Pyrobaculum islandicum (strain DSM 4184 / JCM 9189 / GEO3): ppcA, Phosphoenolpyruvate carboxylase (A1RR50; by sequence model)
- Pyrococcus abyssi (strain GE5 / Orsay): ppcA, Phosphoenolpyruvate carboxylase (Q9V2Q9; by sequence model)
- Pyrococcus furiosus (strain ATCC 43587 / DSM 3638 / JCM 8422 / Vc1): ppcA, Phosphoenolpyruvate carboxylase (Q8TZL5; by sequence model)
- Pyrococcus horikoshii (strain ATCC 700860 / DSM 12428 / JCM 9974 / NBRC 100139 / OT-3): ppcA, Phosphoenolpyruvate carboxylase (O57764; by sequence model)
- Ralstonia nicotianae (strain ATCC BAA-1114 / GMI1000) (Ralstonia solanacearum): ppc, Phosphoenolpyruvate carboxylase (Q8XWW2; by sequence model)
- Rhodopseudomonas palustris (strain ATCC BAA-98 / CGA009): ppc, Phosphoenolpyruvate carboxylase (O32483)
- Rhodopseudomonas palustris (strain BisA53): ppc, Phosphoenolpyruvate carboxylase (Q07QP5; by sequence model)
- Rhodopseudomonas palustris (strain BisB18): ppc, Phosphoenolpyruvate carboxylase (Q218E3; by sequence model)
- Rhodopseudomonas palustris (strain BisB5): ppc, Phosphoenolpyruvate carboxylase (Q139X8; by sequence model)
- Rhodopseudomonas palustris (strain HaA2): ppc, Phosphoenolpyruvate carboxylase (Q2IU23; by sequence model)
- Roseiflexus castenholzii (strain DSM 13941 / HLO8): ppc, Phosphoenolpyruvate carboxylase (A7NLR3; by sequence model)
- Saccharolobus islandicus (strain L.S.2.15 / Lassen #1) (Sulfolobus islandicus): ppcA, Phosphoenolpyruvate carboxylase (C3MJE5; by sequence model)
- Saccharolobus islandicus (strain M.14.25 / Kamchatka #1) (Sulfolobus islandicus): ppcA, Phosphoenolpyruvate carboxylase (C3MTS7; by sequence model)
- Saccharolobus islandicus (strain M.16.27) (Sulfolobus islandicus): ppcA, Phosphoenolpyruvate carboxylase (C3N0D7; by sequence model)
- Saccharolobus islandicus (strain M.16.4 / Kamchatka #3) (Sulfolobus islandicus): ppcA, Phosphoenolpyruvate carboxylase (C4KJI5; by sequence model)
- Saccharolobus islandicus (strain Y.G.57.14 / Yellowstone #1) (Sulfolobus islandicus): ppcA, Phosphoenolpyruvate carboxylase (C3N8C3; by sequence model)
- Saccharolobus islandicus (strain Y.N.15.51 / Yellowstone #2) (Sulfolobus islandicus): ppcA, Phosphoenolpyruvate carboxylase (C3NJA0; by sequence model)
- Saccharum hybrid (Sugarcane): Phosphoenolpyruvate carboxylase, housekeeping isozyme (P29193)
- Salmonella arizonae (strain ATCC BAA-731 / CDC346-86 / RSK2980): ppc, Phosphoenolpyruvate carboxylase (A9MI14; by sequence model)
- Salmonella choleraesuis (strain SC-B67): ppc, Phosphoenolpyruvate carboxylase (Q57H97; by sequence model)
- Salmonella dublin (strain CT_02021853): ppc, Phosphoenolpyruvate carboxylase (B5FPX1; by sequence model)
- Salmonella enteritidis PT4 (strain P125109): ppc, Phosphoenolpyruvate carboxylase (B5QXQ1; by sequence model)
- Salmonella gallinarum (strain 287/91 / NCTC 13346): ppc, Phosphoenolpyruvate carboxylase (B5RF49; by sequence model)
- Salmonella heidelberg (strain SL476): ppc, Phosphoenolpyruvate carboxylase (B4TCQ2; by sequence model)
- Salmonella newport (strain SL254): ppc, Phosphoenolpyruvate carboxylase (B4T0W7; by sequence model)
- Salmonella paratyphi A (strain AKU_12601): ppc, Phosphoenolpyruvate carboxylase (B5BJN0; by sequence model)
- Salmonella paratyphi A (strain ATCC 9150 / SARB42): ppc, Phosphoenolpyruvate carboxylase (Q5PK55; by sequence model)
- Salmonella paratyphi B (strain ATCC BAA-1250 / SPB7): ppc, Phosphoenolpyruvate carboxylase (A9N0G6; by sequence model)
- Salmonella paratyphi C (strain RKS4594): ppc, Phosphoenolpyruvate carboxylase (C0Q472; by sequence model)
- Salmonella schwarzengrund (strain CVM19633): ppc, Phosphoenolpyruvate carboxylase (B4TQH2; by sequence model)
- Salmonella typhi: ppc, Phosphoenolpyruvate carboxylase (Q8Z307)
- Salmonella typhimurium (strain LT2 / SGSC1412 / ATCC 700720): ppc, Phosphoenolpyruvate carboxylase (Q8ZKM0)
- Serratia proteamaculans (strain 568): ppc, Phosphoenolpyruvate carboxylase (A8GL86; by sequence model)
- Shewanella halifaxensis (strain HAW-EB4): ppc, Phosphoenolpyruvate carboxylase (B0TL90; by sequence model)
- Shewanella loihica (strain ATCC BAA-1088 / PV-4): ppc, Phosphoenolpyruvate carboxylase (A3Q9C4; by sequence model)
- Shewanella oneidensis (strain ATCC 700550 / JCM 31522 / CIP 106686 / LMG 19005 / NCIMB 14063 / MR-1): ppc, Phosphoenolpyruvate carboxylase (Q8EK30; by sequence model)
- Shewanella pealeana (strain ATCC 700345 / ANG-SQ1): ppc, Phosphoenolpyruvate carboxylase (A8GZ16; by sequence model)
- Shewanella sediminis (strain HAW-EB3): ppc, Phosphoenolpyruvate carboxylase (A8G1A9; by sequence model)
- Shigella boydii serotype 18 (strain CDC 3083-94 / BS512): ppc, Phosphoenolpyruvate carboxylase (B2TWF1; by sequence model)
- Shigella boydii serotype 4 (strain Sb227): ppc, Phosphoenolpyruvate carboxylase (Q31U32; by sequence model)
- Shigella dysenteriae serotype 1 (strain Sd197): ppc, Phosphoenolpyruvate carboxylase (Q32AB9; by sequence model)
- Shigella flexneri: ppc, Phosphoenolpyruvate carboxylase (Q83IS7; by sequence model)
- Shigella flexneri serotype 5b (strain 8401): ppc, Phosphoenolpyruvate carboxylase (Q0SY38; by sequence model)
- Shigella sonnei (strain Ss046): ppc, Phosphoenolpyruvate carboxylase (Q3YV20; by sequence model)
- Solanum tuberosum (Potato): PPC1, Phosphoenolpyruvate carboxylase (P29196)
- Sorghum bicolor (Sorghum) (Sorghum vulgare): Phosphoenolpyruvate carboxylase 3 (P15804); Phosphoenolpyruvate carboxylase 2 (P29194); PEPC, Phosphoenolpyruvate carboxylase 1 (P29195)
- Streptococcus agalactiae serotype III (strain NEM316): ppc, Phosphoenolpyruvate carboxylase (Q8E647; by sequence model)
- Streptococcus agalactiae serotype Ia (strain ATCC 27591 / A909 / CDC SS700): ppc, Phosphoenolpyruvate carboxylase (Q3K1U6; by sequence model)
- Streptococcus agalactiae serotype V (strain ATCC BAA-611 / 2603 V/R): ppc, Phosphoenolpyruvate carboxylase (Q8E0H2; by sequence model)
- Streptococcus gordonii (strain Challis / ATCC 35105 / BCRC 15272 / CH1 / DL1 / V288): ppc, Phosphoenolpyruvate carboxylase (A8AW99; by sequence model)
- Streptococcus mutans serotype c (strain ATCC 700610 / UA159): ppc, Phosphoenolpyruvate carboxylase (Q8DV10; by sequence model)
- Streptococcus pneumoniae (strain ATCC BAA-255 / R6): ppc, Phosphoenolpyruvate carboxylase (Q8DPW5; by sequence model)
- Streptococcus pneumoniae serotype 2 (strain D39 / NCTC 7466): ppc, Phosphoenolpyruvate carboxylase (Q04KL8; by sequence model)
- Streptococcus pneumoniae serotype 4 (strain ATCC BAA-334 / TIGR4): ppc, Phosphoenolpyruvate carboxylase (Q97QX6; by sequence model)
- Streptococcus pyogenes serotype M1: ppc, Phosphoenolpyruvate carboxylase (Q9A0U7; by sequence model)
- Streptococcus pyogenes serotype M18 (strain MGAS8232): ppc, Phosphoenolpyruvate carboxylase (Q8P1W7; by sequence model)
- Streptococcus pyogenes serotype M3 (strain ATCC BAA-595 / MGAS315): ppc, Phosphoenolpyruvate carboxylase (P0DC98; by sequence model)
- Streptococcus pyogenes serotype M3 (strain SSI-1): ppc, Phosphoenolpyruvate carboxylase (P0DC99; by sequence model)
- Streptococcus pyogenes serotype M5 (strain Manfredo): ppc, Phosphoenolpyruvate carboxylase (A2RFQ7; by sequence model)
- Streptococcus pyogenes serotype M6 (strain ATCC BAA-946 / MGAS10394): ppc, Phosphoenolpyruvate carboxylase (Q5XD52; by sequence model)
- Streptococcus sanguinis (strain SK36): ppc, Phosphoenolpyruvate carboxylase (A3CP10; by sequence model)
- Streptococcus suis (strain 05ZYH33): ppc, Phosphoenolpyruvate carboxylase (A4VTQ4; by sequence model)
- Streptococcus suis (strain 98HAH33): ppc, Phosphoenolpyruvate carboxylase (A4VZZ0; by sequence model)
- Streptococcus thermophilus (strain ATCC BAA-250 / LMG 18311): ppc, Phosphoenolpyruvate carboxylase (Q5M4Z3; by sequence model)
- Streptococcus thermophilus (strain ATCC BAA-491 / LMD-9): ppc, Phosphoenolpyruvate carboxylase (Q03LA9; by sequence model)
- Streptococcus thermophilus (strain CNRZ 1066): ppc, Phosphoenolpyruvate carboxylase (Q5M0E6; by sequence model)
- Streptomyces avermitilis (strain ATCC 31267 / DSM 46492 / JCM 5070 / NBRC 14893 / NCIMB 12804 / NRRL 8165 / MA-4680): ppc, Phosphoenolpyruvate carboxylase (Q82HE3; by sequence model)
- Streptomyces coelicolor (strain ATCC BAA-471 / A3(2) / M145): ppc, Phosphoenolpyruvate carboxylase (Q9RNU9; by sequence model)
- Stutzerimonas stutzeri (strain A1501) (Pseudomonas stutzeri): ppc, Phosphoenolpyruvate carboxylase (A4VN44; by sequence model)
- Sulfurisphaera tokodaii (strain DSM 16993 / JCM 10545 / NBRC 100140 / 7) (Sulfolobus tokodaii): ppcA, Phosphoenolpyruvate carboxylase (Q96YS2; by sequence model)
- Synechococcus sp. (strain ATCC 27144 / PCC 6301 / SAUG 1402/1) (Anacystis nidulans): ppc, Phosphoenolpyruvate carboxylase (P06516)
- Synechococcus sp. (strain WH7803): ppc, Phosphoenolpyruvate carboxylase (A5GIW5; by sequence model)
- Synechocystis sp. (strain ATCC 27184 / PCC 6803 / Kazusa): ppc, Phosphoenolpyruvate carboxylase (P74299)
- Thermofilum pendens (strain DSM 2475 / Hrk 5): ppcA, Phosphoenolpyruvate carboxylase (A1RZN3; by sequence model)
- Thermostichus vulcanus (Synechococcus vulcanus): ppc, Phosphoenolpyruvate carboxylase (P0A3X6)
- Thermosynechococcus vestitus (strain NIES-2133 / IAM M-273 / BP-1): ppc, Phosphoenolpyruvate carboxylase (P0A3X5)
- Thermus sp. (strain 71): ppc, Phosphoenolpyruvate carboxylase (P51060)
- Thermus thermophilus (strain ATCC 27634 / DSM 579 / HB8): ppc, Phosphoenolpyruvate carboxylase (Q5SKL7; by sequence model)
- Thermus thermophilus (strain ATCC BAA-163 / DSM 7039 / HB27): ppc, Phosphoenolpyruvate carboxylase (Q72L05; by sequence model)
- Tolumonas auensis (strain DSM 9187 / NBRC 110442 / TA 4): ppc, Phosphoenolpyruvate carboxylase (C4L7S3; by sequence model)
- Trichormus variabilis (strain ATCC 29413 / PCC 7937) (Anabaena variabilis): ppc, Phosphoenolpyruvate carboxylase (Q3MB82; by sequence model)
- Verminephrobacter eiseniae (strain EF01-2): ppc, Phosphoenolpyruvate carboxylase (A1WGR0; by sequence model)
- Vibrio atlanticus (strain LGP32) (Vibrio splendidus (strain Mel32)): ppc, Phosphoenolpyruvate carboxylase (B7VLL5; by sequence model)
- Vibrio cholerae serotype O1 (strain ATCC 39315 / El Tor Inaba N16961): ppc, Phosphoenolpyruvate carboxylase (Q9KNT4; by sequence model)
- Vibrio parahaemolyticus serotype O3:K6 (strain RIMD 2210633): ppc, Phosphoenolpyruvate carboxylase (Q87L54; by sequence model)
- Vibrio vulnificus (strain CMCP6): ppc, Phosphoenolpyruvate carboxylase (Q8DCN2; by sequence model)
- Vibrio vulnificus (strain YJ016): ppc, Phosphoenolpyruvate carboxylase (Q7MH68; by sequence model)
- Xanthomonas campestris pv. campestris (strain 8004): ppc, Phosphoenolpyruvate carboxylase (Q4UR00; by sequence model)
- Xanthomonas campestris pv. campestris (strain ATCC 33913 / DSM 3586 / NCPPB 528 / LMG 568 / P 25): ppc, Phosphoenolpyruvate carboxylase (Q8P336; by sequence model)
- Xanthomonas citri pv. citri (strain 306): ppc, Phosphoenolpyruvate carboxylase (Q8PP82; by sequence model)
- Xanthomonas euvesicatoria pv. vesicatoria (strain 85-10) (Xanthomonas campestris pv. vesicatoria): ppc, Phosphoenolpyruvate carboxylase (Q3BXC4; by sequence model)
- Xanthomonas oryzae pv. oryzae (strain KACC10331 / KXO85): ppc, Phosphoenolpyruvate carboxylase (Q5GW71; by sequence model)
- Xanthomonas oryzae pv. oryzae (strain MAFF 311018): ppc, Phosphoenolpyruvate carboxylase (Q2NZE4; by sequence model)
- Yersinia enterocolitica serotype O:8 / biotype 1B (strain NCTC 13174 / 8081): ppc, Phosphoenolpyruvate carboxylase (A1JI20; by sequence model)
- Yersinia pestis: ppc, Phosphoenolpyruvate carboxylase (Q8ZA84; by sequence model)
- Yersinia pestis (strain Pestoides F): ppc, Phosphoenolpyruvate carboxylase (A4TRH7; by sequence model)
- Yersinia pestis bv. Antiqua (strain Antiqua): ppc, Phosphoenolpyruvate carboxylase (Q1CBV8; by sequence model)
- Yersinia pestis bv. Antiqua (strain Nepal516): ppc, Phosphoenolpyruvate carboxylase (Q1CNQ7; by sequence model)
- Yersinia pseudotuberculosis serotype I (strain IP32953): ppc, Phosphoenolpyruvate carboxylase (Q66G74; by sequence model)
- Yersinia pseudotuberculosis serotype IB (strain PB1/+): ppc, Phosphoenolpyruvate carboxylase (B2JZD9; by sequence model)
- Yersinia pseudotuberculosis serotype O:1b (strain IP 31758): ppc, Phosphoenolpyruvate carboxylase (A7FCZ7; by sequence model)
- Yersinia pseudotuberculosis serotype O:3 (strain YPIII): ppc, Phosphoenolpyruvate carboxylase (B1JQ63; by sequence model)
- Zea mays (Maize): PEP1, Phosphoenolpyruvate carboxylase 1 (P04711); PEP4, Phosphoenolpyruvate carboxylase 2 (P51059)

Literature: PMID:10806233, PMID:7490260, PMID:9522466, PMID:7498490
